# HBO1-5.2 histone acetyltransferase complex
Organism: Mus musculus
Complex Portal accession: CPX-798
Also called: Ing5:Jade2:Hbo1:Meaf6 complex; Ing5:Jade2:Hboa:Meaf6 complex; Ing5:Jade2:Myst2:Meaf6 complex; Ing5:Jade2:Kat7:Cenp-28 complex; Ing5:Jade2:Kat7:Eaf6 complex; Ing5:Kiaa0239:Kat7:Meaf6 complex; Ing5:Phf15:Kat7:Meaf6 complex

Regulates chromatin modification and structure via histone acetylation. The HBO1 complex is a histone H4-specific acetyltransferase which targets H4K5/8/12 on chromatin and appears to be responsible for the bulk of histone H4 acetylation in vivo. It may also have a reduced activity toward histone H3. The p53 pathway appears to be a main target of the complex, at least in part through direct transcription regulation at the initiation site of p21/CDKN1A. HBO1 complexes containing the Ing5 subunit play an essential role in DNA replication.

Properties: The Jade2 subunit acts as a scaffold protein for this complex and has two PHD-type zinc fingers which direct the acetylation of the H4 tail. There is no direct interaction between Kat7 and Ing5. Both subunits are bound to Jade2 that acts as a bridge to connect them. Meaf6 binds Jade2, but requires the presence of Ing5. The Ing5 subunit has a PHD-type zinc finger that mediates binding to histone H3 methylated at lysine 4 (H3K4me3), which appears to stimulate the activity of this complex.

Gene Ontology: regulation of DNA biosynthetic process (GO:2000278); regulation of DNA replication (GO:0006275); H3 histone acetyltransferase activity (GO:0010484); nucleoplasm (GO:0005654); histone acetyltransferase complex (GO:0000123); regulation of cell cycle (GO:0051726); regulation of transcription, DNA-templated (GO:0006355); core promoter sequence-specific DNA binding (GO:0001046); DNA binding (GO:0003677); regulation of cell growth (GO:0001558); histone H4K12 acetyltransferase activity (GO:0043997); histone H4K5 acetyltransferase activity (GO:0043995); histone H4K8 acetyltransferase activity (GO:0043996)

Components:
- zinc(2+) (CHEBI:29105)
- Meaf6 (Chromatin modification-related protein MEAF6, UniProt Q2VPQ9)
- Kat7 (Histone acetyltransferase KAT7, UniProt Q5SVQ0)
- Jade2 (E3 ubiquitin-protein ligase Jade-2, UniProt Q6ZQF7)
- Ing5 (Inhibitor of growth protein 5, UniProt Q9D8Y8)

EC: 2.3.1.48
Rhea reactions: RHEA:21992
Evidence: biological system reconstruction evidence based on inference from background scientific knowledge used in manual assertion (ECO:0005547)